MSMEG_4140 regulon
Mycobacterium abscessus ATCC 19977, RegPrecise 3

Biological process: Metabolite transport
Regulator family: GntR/MocR
Regulator locus tag: MAB_0196c
Regulog: MSMEG_4140 - Mycobacteriaceae
Regulator type: Transcription factor
Size: 1 genes in 1 operons
Method: comparative genomics reconstruction; positions are relative to the first gene's start codon

Regulated operons:
Operon pcaC
  Site: GAATTGGCCCAC-(12)-GAATTGAACCAT at -69 (score 9.5)
  pcaC (MAB_0197): 4-carboxymuconolactone decarboxylase domain/alkylhydroperoxidase AhpD family core domain protein
